PIGH: pathway-derived functional interactions
Reactome functional interaction network. Organism: Homo sapiens.

- PIGH is functionally linked, without direction, to [same complex] DPM2, PIGA, PIGC, PIGP, PIGQ, PIGY.